Reaction: prostaglandin H2 (MNXM730289) [side 1] = prostaglandin H2 (MNXM730289) [side 2]
Mass and charge balanced. Transport between compartments.
Compounds:
- prostaglandin H2 (MNXM730289; chebi:57405), C20H31O5, charge -1, SMILES CCCCC[C@H](O)/C=C/[C@@H]1[C@@H](C/C=C\CCCC(=O)[O-])[C@@H]2C[C@H]1OO2

The same reaction in each source database:
- BiGG: Prostaglandin H2 [model boundary] = Prostaglandin H2 [extracellular]
- BiGG: Prostaglandin H2 [endoplasmic reticulum] = Prostaglandin H2 [cytosol]
- BiGG: Prostaglandin H2 [cytosol] = Prostaglandin H2 [extracellular]
- ModelSEED: Prostaglandin H2 [inside] = Prostaglandin H2 [outside]
- VMH: prostaglandin H2(1-) [cytosol] => prostaglandin H2(1-) [endoplasmic reticulum]
- VMH: prostaglandin H2(1-) [extracellular] => prostaglandin H2(1-) [cytosol]

Names: Prostaglandin H2(1-) exchange; HMR 1311; Organic anion transporter 5 Utilized transport; TR_met1065_c_m

Source identifiers: BiGG EX_prostgh2_e, BiGG HMR_1311, BiGG r2368, ModelSEED rxn31829, VMH HMR_1311, VMH r2368
MetaNetX MNXR106252
